Ligand: CCL2
Type: peptide

Targets:
- CCR2 [CCR2] (agonist, full agonist; pIC50 9.3-10.2; human; PMID 9276730, 9346309, 12554737, 15207250, 10770925)
- CCR3 [CCR3] (agonist, full agonist; pKi 7.2-7.8; human; PMID 8642344)
- CCR5 [CCR5] (agonist, full agonist; pKi 7.5; human; PMID 16298345)